Organism: Homo sapiens
Source: CollecTRI2
Regulator class: DNA-binding transcription factor
Content: signed links from curated resources and from text mining of abstracts (ExTRI2); counts in brackets are statements of an increase or a decrease

Repressed targets (1):
- JUN (Jun proto-oncogene, AP-1 transcription factor subunit): TRRUST; PMID 15964543

Regulator: ZNF383 (zinc finger protein 383)
